Curated chemical-gene interactions, Comparative Toxicogenomics Database (part 1 of 4)
Organism: Homo sapiens

The compound results in decreased expression of mRNA:
- A2M, LMTK1, ABCA7, ABLIM2, ACBD4, ACOT4, ACSF2, ACTC1, ADA, ADAM22, ADAM33, ADAMTS15, ADAMTS5, ADAMTS6, ADAMTSL4, ADGRA2, ADGRD1, ADGRG1, ADGRL1, ADIRF, AGFG2, AKAP5, ALCAM, ALDH1A3, ALDH4A1, ALG10B, ALPG, ALPI, ALPP, AMOTL1, ANKH, ANKRD2, ANO2, ANO9, ANTKMT, ANXA8, ANXA8L1, APBB1IP, APCDD1, APLP1, AQP3, ARG2, ARHGAP20, ARHGAP28, ARHGDIB, ARHGEF9, ARID5B, ASB9, ATOH8, ATP2B4, ATXN10, B3GALT4, BAD, BAG1, BCAM, BCL3, BCL6, BDKRB2, BDNF, BMF, BMP2, BRINP3, BRSK2, C11orf86, C1orf115, C1orf198, C1orf53, C1QL1, C1QTNF1, C1QTNF6, C1R, C22orf39, C2orf15, C3, C4BPA, C6orf132, CADPS2, CAMK1D, CAMK2N1, CARHSP1, CASP9, CASTOR3P, CASZ1, CCDC102A, CCDC28B, CCDC3, CCDC80, CCN5, CCNE2, CD24, CD70, CD82, CD83, CDA, CDC42BPG, CDH1, CDH10, CDH5, CDK18, CDKN1C, CDKN2AIP, XTBD1, CEBPD, CES3, CHRNB1, CHST13, CHST2, CITED2, CITED4, CKB, CLDN7, CLIC3, CNFN, CNGB1, CNN3, CNTNAP1, CNTNAP3, COBLL1, COL1A1, COL4A5, COL4A6, COL5A1, COL9A3, CORO6, CPA4, CPEB4, CPED1, CPLANE1, CPM, CPS1, CRABP2, CRB3, CREB5, CRIP2, CRISPLD2, CRTC3, CRYAB, CSDC2, CSPG4, CSRP1, CTXN1, DAB2, DAPP1, DCN, DDAH2, DDB2, DDN, DENND2B, DENND3, DGCR8 (PMID 31838189)
- DHRS11, DIO2, DKK1, DKK3, DLG3, DLK2, DLX3, DLX4, DMAC2L, DOCK4, DOCK8, DRAM1, DUSP10, DUSP16, DUSP8, DUSP9, DYNC2I2, E2F1, EDNRA, EEF2K, EFHD1, EFNA1, EFNB2, EFR3B, EHF, ELF3, ELFN2, EMP2, EMP3, ENO3, ENTPD2, ENTREP1, EPB41L1, EPB41L4A, EPHA7, ESPN, ETNK2, ETNPPL, ETS2, F11R, F12, FA2H, FAAH2, FABP3, FAM167B, SACK1A, FARP1, FBN2, FBXO2, FBXO32, FBXO4, FGF1, FGFBP1, FGFR3, FHL1, FHL2, FLVCR2, FOLR1, FOXC2, FOXQ1, FRAS1, GAB2, GALNTL6, GAS1, GCHFR, GDF11, GDPD5, GIPC3, GJA5, GMDS, GPC5, GPER1, GPLD1, GPM6B, GPR137C, GPR153, GPR37L1, GPRC5A, GPRC5B, GPRIN2, GPSM3, GPX1, GPX4, GRAMD2B, GSN, H1-0, HDAC11, HDAC5, HES2, HIVEP3, HLA-B, HLA-C, HLA-G, HOGA1, HOXC4, HOXC6, HPGD, HPSE, HR, HSPA2, HSPB3, HSPB7, ID2, ID3, IFITM2, IFITM3, IKZF2, IL1R1, IL32, INAVA, INHA, INPP5J, INSL4, IRF7, JPH2, JUND, KCND1, KCNH5, KCNIP3, KCNJ8, KCNK15, KCNQ1, KCTD12, KIAA0513, KIAA0825, KIF13A, KLF7, KLHL13, KLHL29, KMT5C, KRT17, KRT4, KRT7, KRT8, KRT80, KRT86, LDHD, LFNG, LGALS1, LGSN, LHX2, LIMA1, LMO1, LMO4, LRRC20, LRRC45, LRRC73, LUM, LXN, LYPD6 (PMID 31838189)
- MAGI3, MAMDC2, MAMDC4, MAP1B, MAP3K12, MAP3K8, MAPK4, MARCKS, MARCOL, MATCAP1, MB, MCCC1, MCEE, MCTP2, MEOX1, MFAP2, MGLL, MICAL2, MINDY1, MMP28, MMRN2, MOB3B, MOXD1, MPND, MPP2, MPP7, MPZL2, MRPS24, MT1E, MTMR10, MTMR11, MUC1, MUC3A, MVP, MXD4, MYB, MYLK, MYLK3, MYO1G, MYOCD, MYPN, MYRIP, MYT1L, NAT14, NCCRP1, NDRG3, NEBL, NEIL1, NES, NFKBIA, NFKBIZ, NIPSNAP3A, NLRC5, NOTUM, NPTX1, NPY4R, NR4A3, NRXN3, NUAK1, NXNL2, NYAP2, OLFM4, OLFML1, OLFML2A, OLFML2B, OPLAH, OSBP2, OSBPL7, OTUD7A, OTULINL, P2RX3, P2RY2, P2RY6, PAFAH1B3, PALM, PALMD, PAOX, PAPSS1, PBX1, PC, PCBP4, PCDH10, PCED1B, PCLAF, PCOLCE, PCSK1, PDE1A, PDE3A, PDE4B, PDE5A, PDE7B, PDE8B, PDE9A, PDGFRB, PDZD2, PDZK1IP1, PEG10, PGM5, PHPT1, PHYHIP, PIK3CD, PIK3R3, PINK1, PIP5K1B, PITX1, PKDCC, PKIG, PLA2R1, PLAAT2, PLAC8, PLCE1, PLCH2, PLCL1, PLD1, PLPP1, PPP1R3C, PPP2R2B, PRDM1, PRICKLE1, PROM2, PRR5L, PRRG4, PRRX2, PRSS56, PSMB8, PTGS1, PTK2B, PXYLP1, RAB20, RAB26, RAB42, RASGRP3, RASL11A, RASSF2, RASSF5, RBMS3, RCAN2, RCOR2, RDH10, REEP6, RERG, RGS2, RHOB, RHOF, RHOU, RHOV, RHPN1, RINL, RNF144B, RNF150 (PMID 31838189)
- RNF182, ROGDI, RORC, RPRM, RTL10, RTL8B, RTN2, RYR2, S100A4, SAA1, SALL4, SAMD11, SAMD4A, SARS2, SATB1, SCN1A, SCNN1A, SDC2, SDR16C5, SELENBP1, SELENOH, SELENOM, SELENOP, SEMA3B, SEMA3C, SEMA7A, SEPTIN3, SH3PXD2A, SKA2, SLC12A3, SLC16A4, SLC25A29, SLC28A3, SLC2A5, SLC38A3, SLC4A8, SLCO2A1, SLCO3A1, SLF1, SMPDL3B, SNAI2, SNAP25, SNCG, SORBS2, SORCS2, SORL1, SOX15, SOX4, SPACA6, SPINK13, SPINT1, SPON2, SPTLC3, SREBF1, SRGAP3, SSBP2, STAC2, STARD10, STAT3, STEAP4, STON1, STOX2, SV2B, SYNGR1, SYNGR3, SYNPO, SYT12, SYT7, TAGLN2, TANC2, TBCB, TBX1, TBXA2R, TCEAL3, TCF19, TCF7L1, TCIM, TCP11L1, TEAD2, TENT5B, TGFB3, TGM1, TJP3, TLL1, TMC5, TMCC2, TMEM107, TMEM121, TMEM178B, TMEM25, TMEM80, TMOD1, TMPRSS3, TMT1A, TNC, TNFAIP3, TNNT2, TOP6BL, TOX, TP53I11, TRAFD1, TRIM29, TRIM5, TSHZ2, TTC7A, TTPA, TUBB4A, UPK3B, USH1C, USP43, VASH2, VGLL3, VIPR2, VIT, VSIR, VTN, VWA5A, VWA7, WDR44, WDR54, WDR76, WNT6, XAGE2, YPEL3, ZBED10P, ZNF33B, ZNF462, ZNF521, ZNF831 (PMID 31838189)
- ABCB10, ACSM3, ALDH1L2, ANKRD20A11P, ASS1, ASS1P11, ATP1A3, BTN3A3, CACNB1, CCR2, CD180, CD74, CD84, CEP70, CTSG, DEPTOR, DUSP5P1, ENPP2, F13A1, FAM161A, GATM, GPR65, GPR85, GXYLT2, HDAC9, HLA-DMA, HLA-DPA1, HLA-DPB1, HLA-DRA, HLA-DRB4, HLA-DRB5, HPGDS, ICAM2, IGLL1, IRF8, JUP, KCNA3, KCNQ3, KRT18P49, KYNU, LAMP5, LILRB4, LRRC14B, MAGEB2, MAP2K6, MCOLN2, MFAP4, MNS1, MPEG1, MPZL1, MS4A6A, MT1G, MUC19, NCAM2, NEUROG3, NOG, NREP, NUDT7, OR2T4, PDLIM1, PLAC8L1, PLD4, PRG2, PRLR, PRTN3, RGL1, RNA5SP74, RNU5D-1, RNU5E-4P, RNY3P2, RPL7A, RXFP1, SDK2, SEPTIN6, SERINC5, SIGLEC6, SLAMF6, SNORA2A, SNORD116-13, SNORD116-2, SNORD1B, SPART-AS1, SRD5A3, TASL, TBC1D30, TERT, TRE-TTC9-1, TRG-CCC6-1, TRIM22, TSPOAP1, USP2, XAF1, ZEB2, ZMYND12, ZNF608 (PMID 26833863)
- GCLC, GCLM, KEAP1, NFKBIE, NQO1, PRKAG2, SLC3A2, SQSTM1, SRXN1, TRIB3, TXNRD1, VEGFA, ZFAND2A (PMID 35724838)
- ABCG5, CYP7A1, CYP8B1, LSS, MVK, SCD, SLC10A1, SLC51A (PMID 34767876)
- CCL2, CXCL1, CXCL8, IL1B, IL6, TNF (PMID 32387680)
- CYP1A2, CYP3A4, GSTT1 (PMID 20442190)
- DNMT1, DNMT3B (PMID 24466240)
- ERG, KLK3 (PMID 19805354)
- GSTA1, UGT1A1 (PMID 12949046)
- MT1A, MT1F (PMID 30884885)
- ABCB1 (PMID 26775663)
- BCL2 (PMID 27878984)
- HDAC1 (PMID 30684530)
- HDAC2 (PMID 29899271)
- NR1I2 (PMID 29933105)
- PLAT (PMID 32238698)

The compound results in increased expression of mRNA:
- ABCB6, ABCC3, ABHD3, ABLIM3, ADAM17, ADAM21, ADGRE5, ADORA2B, ADRB1, AK6, AK9, AKIRIN2, ALDH2, ALDH3A2, AMH, ANGPTL4, ANK2, AOC2, APOL1, ARHGEF39, ARID3A, ARSJ, ASF1A, ASNS, ASPH, AURKA, B3GNT5, BAG3, BATF3, BORA, BUB1, CAB39L, CABYR, CARD19, CARS1, CASP8, CBLB, CBX6, CCDC18, CCNB1, CCNB2, CCND1, CD22, CD84, CDC20, CDK1, CEP20, CEP55, CFAP251, CHN1, CHORDC1, CHST15, CILP2, CKS2, CLCN4, CLEC2B, CLGN, CNIH2, COA6, CPAP, CRACDL, CREG1, CTSL, CTSO, CYP39A1, CYP4F11, DDIAS, DEPDC1, DLGAP5, DNAJB13, DNAJB4, DNTTIP2, DOK7, DUSP4, DUSP6, EID3, EIF5, EIF5A2, ELOVL6, ENC1, EPDR1, EPGN, EPHX1, ETV4, ETV5, F3, FAM43A, RUMY1, RUMY2, FCMR, FECH, FOSL1, FTL, FZD7, GABPB2, GARS1, GCNT3, GLA, GNPDA1, GPC1, GPR135, GPR3, GRB10, HECW1, HERC5, HERC6, HHEX, HIC2, HKDC1, HMGA2, HMMR, HSP90AA1, HSPA13, HSPA1B, HSPH1, IFI44, IFIH1, IFIT1, IFIT3, IGF2R, IGFN1, IKBKG, IL11, INHBB, ISG20, ITGA2, JHY, KCNAB2, KCNJ14, KCNJ2, KIAA0319, KIF14, KIF18A, KLHL21, KNSTRN, KRCC1, L3HYPDH, LAMA1, LANCL3, LPCAT2, LRIG1, LRP8, LYSMD2, MAFG, MAP2, MAP2K4, MGAT5, MIA2, MLXIPL, MPHOSPH6 (PMID 31838189)
- MRO, MRPL53, MYEOV, NECAB2, NEIL3, NEK2, NHSL1, NMNAT1, NOTCH3, NPC1, NPR2, NR1D2, NRG1, NT5DC3, OGA, OPN3, OSBPL6, OSGIN1, OSGIN2, OSTM1, P2RY11, PACC1, PANX2, PCK2, PDGFC, PHGDH, PHKA1, PIR, PLD6, PLK1, PLK3, PNCK, POPDC3, POR, PPIF, PRDX1, PSAT1, PTER, PTGR1, PTTG1, QRICH2, RAB10, RAP1GAP, REEP4, RFLNB, RHBDF2, RHBDL1, RHEBL1, RIGI, RILPL1, RNF112, RSPO3, SAPCD2, SEL1L3, SERPINE2, SGO2, SH2D5, SH3RF3, SH3TC2, SLC12A7, SLC12A8, SLC13A1, SLC16A14, SLC1A3, SLC1A5, SLC20A1, SLC22A23, SLC26A2, SLC35G2, SLC38A6, SLC47A1, SLC48A1, SLC6A6, SLC7A11, SMOX, SPATA17, SPRED1, SPRED2, SPRED3, SPRY4, SPSB1, SQSTM1, SRGN, STAMBPL1, STEAP1, SWT1, TALDO1, TIMP4, TMEM116, TMEM156, TMEM192, TMEM37, TMEM87B, TNFRSF10A, TNFRSF21, TRIM16, TRIM16L, TRIM54, TTK, TUBB4B, TVP23A, UBE2S, UGDH, UNKL, UPP1, XPOT, YJEFN3, ZBTB18, ZDHHC11, ZNF275, ZNF28, ZNF746, ZP3 (PMID 31838189)
- ABHD4, ACSL1, ADGRE4P, ADGRG3, ADM, ADORA2A, ADORA3, ALOX5AP, ALPP, ANKRD22, ANTXR2, ANXA1, APOBEC3B, ARHGAP26, ATP13A2, B4GALNT1, BCL2A1, BCL6, BHLHE40, BIN2, BIN2P1, BST1, BTG2, C3, C3AR1, CAPG, CCL2, CCL20, CCND3, CCNJL, CCPG1, CD14, CD300LF, CD58, CD68, CDA, CEBPE, CES1, CFP, CLEC4D, CLEC4E, CPD, CR1L, CTNND1, CXCL8, CXCR5, CYBB, CYP1B1, CYP4F2, CYP4F3, DPYD, DUSP16, DUSP5, EIF4E3, ELL2, FAS, FCAR, FFAR2, FPR1, FPR2, FTH1, FTH1P2, FTH1P3, G6PD, GABARAPL1, GAS7, GLRX, GPAT3, GPR84, GSR, HCK, HP, HPR, HPSE, ICAM1, ICAM3, IFI30, IFIT2, IGKV2D-29, IL18R1, IL18RAP, IL1B, IL1R1, IL4R, INPP1, IPCEF1, ITGA6, ITGAM, ITGAX, ITGB2, ITGB7, ITPRIP, KAT2B, KLF10, LAMB3, LGALS12, LITAF, LRG1, LRP10, LRP12, LSP1, LST1, MAPRE3, MCTP1, MCTP2, ME1, MEGF9, MGAM, MMP2, MNDA, MPZL3, MSC, MSRB1, MXD1, NCF1, NCF2, NQO2, OR2H2, PADI4, PDE4B, PELI1, PGD, PHACTR2, PILRA, PINK1, PLXDC2, PPARG, PRKCA, PRKCB, PTPN12, PTPN22, PTX3, QPCT, RAB8B, RBM47, RETN, RIT1, RNA5SP366, RNA5SP63, RNY4P5, S100A8, S100A9, SAT1, SDCBP, SGK1, SGMS2, SIGLEC10, SIGLEC5, SIGLEC9, SIPA1L1 (PMID 26833863)
- SIRPD, SKIL, SLC2A3, SLCO4C1, SNORA3A, SPP1, SRXN1, STK17A, SUCNR1, SULF2, TFE3, THEMIS2, TIMP1, TIMP2, TLR4, TLR6, TM6SF1, TMBIM1, TMEM71, TMOD2, TNF, TNFAIP2, TNFRSF10B, TNFRSF10D, TNFSF14, TREM1, TREML2, TRPS1, TRY-GTA11-1, TSPAN14, TUBA4A, TYROBP, ZDHHC3, ZEB1, ZFP92, ZNF20 (PMID 26833863)
- B4GALT1, BBC3, BIRC3, CXCL1, CXCL2, OLR1, PDGFB, PLAU, TAP1, TNFAIP3, TNFRSF9, VCAM1 (PMID 35724838)
- AKR1B10, AKR1C1, AKR1C2, AKR1C3 (PMID 24383545)
- ERCC4, ERCC5, GCLC, GCLM (PMID 20442190)
- CDKN1A, GADD45A, NDRG1 (PMID 17937621)
- DNMT3A, MBD3 (PMID 30684530)
- GSTA1, UGT1A1 (PMID 12151360)
- NGFR, NTRK1 (PMID 29407470)
- ABCC2 (PMID 11264000)
- BACH1 (PMID 31518892)
- BAX (PMID 27878984)
- CBR3 (PMID 20806931)
- HMOX1 (PMID 18417180)
- MAP1LC3B (PMID 32111854)
- NFE2L2 (PMID 19558496)
- NQO1 (PMID 15672752)
- SOX9 (PMID 32682831)
- TXN (PMID 19123792)
- TXNRD1 (PMID 12663510)

The compound results in increased expression of protein:
- AIFM1, BAX, BID, ENDOG, FAS, FASLG (PMID 26833863)
- FIS1, MT-ND1, NRF1, PPARGC1A, TFAM (PMID 27993529)
- BBC3, CASP9, TP73 (PMID 27878984)
- BDNF, GLO1, NTRK2 (PMID 25933243)
- DDIT3, SRXN1, TNFAIP3 (PMID 35724838)
- ALDH2, AR (PMID 35227738)
- CCNB1, CDKN1A (PMID 15231455)
- GSTM1, NQO1 (PMID 16905640)
- SIRT1, SQSTM1 (PMID 33894213)
- ABCC2 (PMID 11264000)
- AKR1C3 (PMID 31746589)
- BACH1 (PMID 31518892)
- EPHX1 (PMID 24704207)
- F3 (PMID 33814512)
- GCLC (PMID 22558124)
- GCLM (PMID 31299238)
- HMOX1 (PMID 16890772)
- KEAP1 (PMID 19033392)
- NFE2L2 (PMID 22019695)
- RELA (PMID 15090468)
- SIRT3 (PMID 39291655)
- SOD1 (PMID 25111660)
- SOX9 (PMID 32682831)
- TNFRSF10B (PMID 29792947)
- TXN (PMID 25683455)
- TXNRD1 (PMID 12663510)
- UGT1A1 (PMID 12151360)

The compound results in increased methylation of gene:
- ANKHD1, CDH1, COL4A5, COL5A1, DKK1, E2F3, FOSL1, GSN, HMGB1, HNRNPC, KRT8, PITX3, SATB1, SH3PXD2A, SYNPO, THAP1 (PMID 31838189)

The compound results in decreased expression of protein:
- ALDH1A1, REL (PMID 20940707)
- BCL2, TP53 (PMID 27878984)
- BCL2L1, XIAP (PMID 26833863)
- ERG (PMID 19805354)
- HIF1A (PMID 27993529)
- SLC7A11 (PMID 39291655)

The compound results in increased activity of protein:
- CASP3, CASP9 (PMID 26833863)
- HSF1 (PMID 34170685)
- MAPK8 (PMID 16201852)
- NFE2L2 (PMID 19715681)
- NQO1 (PMID 20868228)
- TNFSF10 (PMID 29792947)
- TXNRD1 (PMID 12663510)

The compound results in decreased methylation of gene:
- CPAP, CPEB2, G3BP2, GCLC, HMMR, PRDX1, TBX15, TXN (PMID 31838189)

The compound results in increased phosphorylation of protein:
- MTOR, PRKAA1, PRKAA2 (PMID 39291655)
- MAPK1, MAPK3 (PMID 22005276)
- AKT1 (PMID 30965051)
- RB1 (PMID 15231455)

The compound metabolite results in decreased expression of mRNA:
- CCL2, CXCL1, CXCL8, IL1B, IL6, TNF (PMID 32387680)

The compound results in decreased activity of protein:
- GSR, GSTP1, TXNRD1 (PMID 17937621)
- HDAC6 (PMID 19805354)
- NR1I2 (PMID 29933105)

The compound metabolite results in increased expression of mRNA:
- HMOX1, NQO1, TXN, TXNRD1 (PMID 32387680)

The compound results in increased expression of protein alternative form:
- DNM1L (PMID 27993529)
- EPHX1 (PMID 24704207)
- LAMP2 (PMID 29950142)

The compound results in increased expression of protein modified form:
- EIF2AK3, EIF2S1 (PMID 22922937)
- PARP1 (PMID 33894213)

The compound affects the methylation of promoter:
- CCR4, TGFBR1 (PMID 24466240)

The compound results in increased expression of:
- CDH1 (PMID 29899271)
- GCLM (PMID 21723306)

The compound results in increased expression of mRNA alternative form:
- CES1 (PMID 19715681)
- LAMP2 (PMID 29950142)

The compound results in increased acetylation of protein:
- HSP90AA1, TUBA4A (PMID 19805354)

The compound results in decreased phosphorylation of protein:
- AKT1 (PMID 29407470)

The compound results in increased expression of exon:
- EPHX1 (PMID 24704207)

The compound analog results in increased expression of protein:
- HMOX1 (PMID 23899529)

The compound results in increased metabolism of protein:
- KEAP1 (PMID 21391649)

The compound affects the expression of mRNA:
- MAFG (PMID 35724838)

The compound affects the localization of mRNA:
- NFE2L2 (PMID 20599494)

The compound affects the localization of protein:
- NFE2L2 (PMID 20600217)

The compound results in increased localization of protein:
- NFE2L2 (PMID 21723306)

Interactions in context:
- the compound inhibits the reaction [ginkgolide B results in increased expression of ABCB1 mRNA] (PMID 26775663)
- ACTA2 protein binds to the compound (PMID 21838287)
- ACTB protein binds to the compound (PMID 21838287)
- brusatol inhibits the reaction [the compound inhibits the reaction [AGT protein modified form results in decreased activity of CAT protein]] (PMID 31957488)
- brusatol inhibits the reaction [the compound inhibits the reaction [AGT protein modified form results in decreased expression of and results in decreased activity of NFE2L2 protein]] (PMID 31957488)
- brusatol inhibits the reaction [the compound inhibits the reaction [AGT protein modified form results in increased abundance of Glutathione Disulfide]] (PMID 31957488)
- brusatol inhibits the reaction [the compound inhibits the reaction [AGT protein modified form results in increased activity of CASP3 protein]] (PMID 31957488)
- brusatol inhibits the reaction [the compound inhibits the reaction [AGT protein modified form results in increased activity of CASP9 protein]] (PMID 31957488)
- the compound inhibits the reaction [AGT protein modified form results in decreased activity of CAT protein] (PMID 31957488)
- the compound inhibits the reaction [AGT protein modified form results in decreased expression of and results in decreased activity of NFE2L2 protein] (PMID 31957488)
- the compound inhibits the reaction [AGT protein modified form results in increased abundance of Glutathione Disulfide] (PMID 31957488)
- the compound inhibits the reaction [AGT protein modified form results in increased activity of CASP3 protein] (PMID 31957488)
- the compound inhibits the reaction [AGT protein modified form results in increased activity of CASP9 protein] (PMID 31957488)
- AHR mutant form inhibits the reaction [3,3'-diindolylmethane promotes the reaction [the compound results in increased expression of HMOX1 mRNA]] (PMID 23583297)
- AHR mutant form inhibits the reaction [3,3'-diindolylmethane promotes the reaction [the compound results in increased expression of NQO1 mRNA]] (PMID 23583297)
- AHR mutant form inhibits the reaction [Tetrachlorodibenzodioxin promotes the reaction [the compound results in increased expression of HMOX1 mRNA]] (PMID 23583297)
- AHR mutant form inhibits the reaction [Tetrachlorodibenzodioxin promotes the reaction [the compound results in increased expression of NQO1 mRNA]] (PMID 23583297)
- the compound affects the reaction [anthracene affects the localization of AHR protein] (PMID 19362136)
- the compound inhibits the reaction [1,2,5,6-dibenzanthracene affects the localization of AHR protein] (PMID 19362136)
- the compound inhibits the reaction [Benzo(a)pyrene affects the localization of AHR protein] (PMID 19202560)
- NFE2L2 protein affects the reaction [the compound results in increased expression of AKR1C1 mRNA] (PMID 31518892)
- NGF protein inhibits the reaction [the compound results in decreased phosphorylation of AKT1 protein] (PMID 29407470)
- the compound results in increased phosphorylation of and results in increased activity of AKT1 protein (PMID 15896333)
- ALDH1A1 protein binds to the compound (PMID 21838287)
- the compound promotes the reaction [Gemcitabine results in decreased expression of ALDH1A1 protein] (PMID 20940707)
- NFE2L2 protein affects the reaction [the compound results in increased expression of ALDH2 protein] (PMID 35227738)
- benzyloxycarbonylleucyl-leucyl-leucine aldehyde inhibits the reaction [the compound results in decreased expression of AR protein] (PMID 19805354)
- HDAC6 protein inhibits the reaction [the compound results in decreased expression of AR protein] (PMID 19805354)
- NFE2L2 protein affects the reaction [the compound results in increased expression of AR protein] (PMID 35227738)
- the compound inhibits the reaction [AR protein binds to ERG enhancer] (PMID 19805354)
- the compound inhibits the reaction [AR protein binds to KLK3 enhancer] (PMID 19805354)
- the compound inhibits the reaction [HSP90AA1 protein binds to AR protein] (PMID 19805354)
- the compound results in increased degradation of and results in decreased expression of and results in decreased activity of AR protein (PMID 19805354)
- [the compound co-treated with Cadmium] results in increased expression of ATM mRNA (PMID 31035011)
- ATP5F1B protein binds to the compound (PMID 21838287)
- [Eugenol results in increased activity of the compound] which results in decreased expression of BCL2 (PMID 21382956)
- [the compound results in increased activity of Eugenol] which results in decreased expression of BCL2 (PMID 21382956)
- the compound promotes the reaction [Pyruvaldehyde results in increased expression of BDNF protein] (PMID 25933243)
- [the compound co-treated with TNFSF10 protein] results in increased cleavage of BID protein (PMID 29792947)
- CAPNS1 protein binds to the compound (PMID 21838287)
- Acetylcysteine inhibits the reaction [[the compound co-treated with Arsenic Trioxide] results in increased cleavage of CASP3 protein] (PMID 22922937)
- Acetylcysteine inhibits the reaction [the compound promotes the reaction [Arsenic Trioxide results in increased cleavage of CASP3 protein]] (PMID 22922937)
- NGF protein inhibits the reaction [the compound results in increased activity of CASP3 protein] (PMID 29407470)
- [the compound co-treated with Arsenic Trioxide] results in increased cleavage of CASP3 protein (PMID 22922937)
- [the compound co-treated with TNFSF10 protein] results in decreased expression of CASP3 protein (PMID 29792947)
- the compound inhibits the reaction [Oxidopamine results in increased activity of CASP3 protein] (PMID 19780897)
- the compound inhibits the reaction [Pyruvaldehyde results in increased activity of CASP3 protein] (PMID 25933243)
- the compound promotes the reaction [Arsenic Trioxide results in increased cleavage of CASP3 protein] (PMID 22922937)
- Acetylcysteine inhibits the reaction [[the compound co-treated with Arsenic Trioxide] results in increased cleavage of CASP4 protein] (PMID 22922937)
- [the compound co-treated with Arsenic Trioxide] results in increased cleavage of CASP4 protein (PMID 22922937)
- [the compound co-treated with TNFSF10 protein] results in decreased expression of CASP8 protein (PMID 29792947)
- the compound results in increased expression of and results in increased activity of CASP8 protein (PMID 26833863)
- [the compound co-treated with TNFSF10 protein] results in decreased expression of CASP9 protein (PMID 29792947)
- the compound inhibits the reaction [Oxidopamine results in increased activity of CASP9 protein] (PMID 19780897)
- the compound inhibits the reaction [[Tobacco Smoke Pollution co-treated with Particulate Matter] results in increased expression of CCL2 mRNA] (PMID 32387680)
- the compound metabolite inhibits the reaction [[Tobacco Smoke Pollution co-treated with Particulate Matter] results in increased expression of CCL2 mRNA] (PMID 32387680)
- CCT2 protein binds to the compound (PMID 21838287)
- the compound inhibits the reaction [triptolide affects the expression of CDKN1A protein] (PMID 36990132)
- NFE2L2 protein affects the reaction [the compound results in increased expression of CES1 mRNA alternative form] (PMID 19715681)
- the compound promotes the reaction [NFE2L2 protein binds to CES1 promoter] (PMID 19715681)
- the compound promotes the reaction [[NFE2L2 protein binds to CES1 promoter] which results in increased expression of CES1 mRNA alternative form] (PMID 19715681, 19715681)
- the compound results in increased expression of and results in increased activity of CES1 protein alternative form (PMID 19715681)
- the compound inhibits the reaction [DNMT3B protein binds to COMT promoter] (PMID 30684530)
- the compound inhibits the reaction [EP300 protein binds to COMT promoter] (PMID 30684530)
- the compound inhibits the reaction [Estradiol promotes the reaction [DNMT3B protein binds to COMT promoter]] (PMID 30684530)
- the compound inhibits the reaction [Estradiol promotes the reaction [HDAC1 protein binds to COMT promoter]] (PMID 30684530)
- the compound inhibits the reaction [Estradiol promotes the reaction [MBD2 protein binds to COMT promoter]] (PMID 30684530)
- the compound inhibits the reaction [Estradiol results in decreased expression of COMT mRNA] (PMID 30684530)
- the compound inhibits the reaction [Estradiol results in increased methylation of COMT promoter] (PMID 30684530)
- the compound inhibits the reaction [Genistein promotes the reaction [HDAC1 protein binds to COMT promoter]] (PMID 30684530)
- the compound inhibits the reaction [Genistein promotes the reaction [MBD2 protein binds to COMT promoter]] (PMID 30684530)
- the compound inhibits the reaction [Genistein results in decreased expression of COMT mRNA] (PMID 30684530)
- the compound inhibits the reaction [Genistein results in increased methylation of COMT promoter] (PMID 30684530)
- the compound inhibits the reaction [HDAC1 protein binds to COMT promoter] (PMID 30684530)
- the compound inhibits the reaction [Vehicle Emissions analog results in increased expression of CSF2 protein] (PMID 16905640)
- the compound inhibits the reaction [KEAP1 protein binds to CUL3 protein] (PMID 18417180)
- the compound inhibits the reaction [[Tobacco Smoke Pollution co-treated with Particulate Matter] results in increased expression of CXCL1 mRNA] (PMID 32387680)
- the compound metabolite inhibits the reaction [[Tobacco Smoke Pollution co-treated with Particulate Matter] results in increased expression of CXCL1 mRNA] (PMID 32387680)
- the compound inhibits the reaction [macrophage stimulatory lipopeptide 2 results in increased secretion of CXCL8 protein] (PMID 30965051)
- the compound inhibits the reaction [[Tobacco Smoke Pollution co-treated with Particulate Matter] results in increased expression of and results in increased secretion of CXCL8 protein] (PMID 32387680)
- the compound inhibits the reaction [[Tobacco Smoke Pollution co-treated with Particulate Matter] results in increased expression of CXCL8 mRNA] (PMID 32387680)
- the compound inhibits the reaction [Vehicle Emissions analog results in increased expression of CXCL8 protein] (PMID 16905640)
- the compound metabolite inhibits the reaction [[Tobacco Smoke Pollution co-treated with Particulate Matter] results in increased expression of and results in increased secretion of CXCL8 protein] (PMID 32387680)
- the compound metabolite inhibits the reaction [[Tobacco Smoke Pollution co-treated with Particulate Matter] results in increased expression of CXCL8 mRNA] (PMID 32387680)
- tin protoporphyrin IX inhibits the reaction [the compound inhibits the reaction [macrophage stimulatory lipopeptide 2 results in increased secretion of CXCL8 protein]] (PMID 30965051)
- [the compound co-treated with Cadmium] results in increased expression of CYCS mRNA (PMID 31035011)
- the compound inhibits the reaction [anthracene results in increased activity of CYP1A1 protein] (PMID 19362136)

Compound: sulforaphane (MeSH C016766)
